RHEA:85675: cyclopropanecarboxamide = cyclopropyl cyanide + H2O

Left side:
- cyclopropanecarboxamide: CHEBI:51457; formula C4H7NO, charge 0; SMILES NC(=O)C1CC1
Right side:
- cyclopropyl cyanide: CHEBI:234499; formula C4H5N, charge 0; SMILES N#CC1CC1
- H2O [water]: CHEBI:15377; formula H2O, charge 0; SMILES O
Reaction SMILES (left to right): NC(=O)C1CC1>>N#CC1CC1.[H]O[H]
Status: approved, chemically balanced.
Specific form of: an amide = a nitrile + H2O (RHEA:85699)

Literature: PMID:2013281
